FARS2: innate immunity interactions
Curated in InnateDB. Organism: Homo sapiens.

- ISG15 interacts with FARS2 (physical association). affinity chromatography technology, PMID 16009940; unspecified method, epithelial cell, cervical cancer cell line, PMID 16009940